Oxygen
Poeciliopsis lucida, Comparative Toxicogenomics Database, MeSH D010100

Oxygen deficiency results in increased activity of protein:
- AHR, HIF1A (PMID 19539049)

Interactions in context:
- ARNT2 protein inhibits the reaction [Oxygen deficiency inhibits the reaction [Benzo(a)pyrene results in increased activity of AHR protein]] (PMID 19539049)
- Oxygen deficiency inhibits the reaction [3,4,5,3',4'-pentachlorobiphenyl results in increased activity of AHR protein] (PMID 19539049)
- Oxygen deficiency inhibits the reaction [Benzo(a)pyrene results in increased activity of AHR protein] (PMID 19539049)
- Oxygen deficiency inhibits the reaction [benzo(k)fluoranthene results in increased activity of AHR protein] (PMID 19539049)
- Benzo(a)pyrene inhibits the reaction [Oxygen deficiency results in increased activity of HIF1A protein] (PMID 19539049)
- benzo(k)fluoranthene promotes the reaction [Oxygen deficiency results in increased activity of HIF1A protein] (PMID 19539049)
